TCEA3 (Homo sapiens): relations recorded in Comparative Toxicogenomics Database
This database curates links between chemicals and genes. Its gene-to-gene pairs are inferred by rule, often only because both genes are linked to the same chemical, so the cited papers may not show a direct effect.

TCEA3 has its expression controlled by PPARA [PMID 19710929]; TGFB1 [PMID 30165855].
TCEA3 is affected by 17beta-estradiol [PMID 17121429, 20660070, 22574217, 30165855]; 2,3,7,8-tetrachlorodibenzodioxine [PMID 18796159, 20106945, 21215274, 21632981, 21724226, 26290441 and 1 more]; Arsenic [PMID 25304211, 32525701]; Arsenic Trioxide [PMID 20458559]; Butylparaben [PMID 17121429]; Copper [PMID 20971185]; FR900359 [PMID 37730182]; N(alpha)-methyl-L-tryptophan [PMID 31054353]; N-Nitrosopyrrolidine [PMID 32234424]; N-nitrosodiethylamine [PMID 21527772]; S-(1,2-dichlorovinyl)-L-cysteine [PMID 35811015]; aflatoxin B1 [PMID 27153756]; azathioprine [PMID 22623647]; benzo[a]pyrene [PMID 26238291, 27901495]; bisphenol A [PMID 21786754, 27685785, 30903817, 32156529]; caffeine [PMID 35688186]; cisplatin [PMID 27392435]; copper(II) sulfate [PMID 19549813]; cyclosporin A [PMID 19770486, 20106945, 25562108]; dioxygen [PMID 26516004]; entinostat [PMID 27188386]; lipopolysaccharide [PMID 35811015]; nickel sulfate [PMID 22714537]; paracetamol [PMID 21420995, 22230336, 33387578]; perfluorohexanesulfonic acid [PMID 25812627].
TCEA3 is affected by perfluorononanoic acid [PMID 25812627]; perfluorooctane-1-sulfonic acid [PMID 25812627]; perfluorooctanoic acid [PMID 25812627]; phenobarbital [PMID 19159669]; pirinixic acid [PMID 19710929]; progesterone [PMID 20660070]; propanal [PMID 26079696]; triclosan [PMID 30510588]; tunicamycin [PMID 29453283]; urethane [PMID 28818685]; valproic acid [PMID 23179753, 29154799].